TFDP2
Organism: Homo sapiens
Identifier: Q14188
Protein name: Transcription factor Dp-2

Regulation collected from pathway and interaction resources:
1. CDKN1A (Cyclin-dependent kinase inhibitor 1) acts on TFDP2 [ACSN; PMID 10385618, 10498883, 12006580, 9736735]
2. CDKN1B (Cyclin-dependent kinase inhibitor 1B) acts on TFDP2 [ACSN; PMID 10385618, 10498883, 12006580]
3. Signalling regulators without a cited paper, each activates TFDP2: ATM, CCNE1, CDK2, TRIM28 [Wang]
4. AR (Androgen receptor) regulates transcription of TFDP2 [HTRIdb; PMID 20610535]
5. E2F4 (Transcription factor E2F4) regulates transcription of TFDP2 [HTRIdb; PMID 17531812]
6. hsa-miR-141-3p targets the mRNA of TFDP2 [miRTarBase; PMID 20053927]
7. hsa-miR-146;hsa-miR-146a targets the mRNA of TFDP2 [miRTarBase; PMID 33664736]
8. Binding partners, no direction known: E2F3 [HPRD, Wang; PMID 7739537, 8755520]; E2F4 [BioGRID, CancerCellMap, DIP, HINT, HPRD, HuRI, IntAct, Lit-BM-17, NetPath, SPIKE, Wang; PMID 10090723, 8832394, 9144196, 16360038, 33961781, 26186194, 9501179]; E2F6 [HINT, HPRD, HuRI, IntAct, SPIKE, Wang; PMID 26871637, 33961781, 9704927, 9501179, 9689056, 16189514, 21516116, 25416956, 32296183]; FZD2 [Cui2007, Wang]; RBL2 [HINT, Wang; PMID 17531812, 33961781]; YWHAE [HPRD, SPIKE; PMID 16482218]

Intercellular roles and location: intracellular
NetPath pathways: Transforming growth factor beta (TGF-beta) receptor